# adhesion G protein-coupled receptor L1
KEGG ortholog K04592
Symbol: ADGRL1, LPHN1

Diseases:
- Developmental delay with neuropsychiatric disorders (H02685)

Functional classification:
- KEGG Orthology (KO) > Brite Hierarchies > Protein families: metabolism > Peptidases and inhibitors
- KEGG Orthology (KO) > Brite Hierarchies > Protein families: genetic information processing > Membrane trafficking
- KEGG Orthology (KO) > Brite Hierarchies > Protein families: signaling and cellular processes > G protein-coupled receptors
- Peptidases and inhibitors > Mixed peptidases > Family P2
- Membrane trafficking > Exocytosis > Others > Others
- G protein-coupled receptors > Adhesion receptor family > Latrophilin

Genes in model organisms:
- Homo sapiens (human): ADGRL1
- Mus musculus (house mouse): Adgrl1
- Rattus norvegicus (rat): Adgrl1
- Danio rerio (zebrafish): adgrl1b, adgrl1a

Cross-references:
- GO: 0016524

References:
- Lelianova VG et al. Alpha-latrotoxin receptor, latrophilin, is a novel member of the secretin family of G protein-coupled receptors. J Biol Chem 272:21504-8 (1997) PMID:9261169
